Plxna2
Organism: Mus musculus
Protein name: Plexin-A2

Receptors in cell-cell communication lists:
1. Sema6a (Semaphorin-6A): listed by Baccin 2020; most lists have ligand and receptor the other way round; membrane ligand; curators' verdict: correct; PMID 24917502